Reaction: CDP (MNXM1102191) + GDP (MNXM1103285) = CMP (MNXM1103302) + GTP (MNXM1103553)
Mass and charge balanced.

The same reaction in each source database:
- BiGG: CDP C9H12N3O11P2 + GDP C10H12N5O11P2 = CMP C9H12N3O8P + GTP C10H12N5O14P3
- Rhea: GTP + CMP = CDP + GDP
- VMH: GTP + CMP => GDP + CDP
- VMH: CMP + GTP => CDP + GDP

Names: Cytidylate kinase (CMP)(GTP); Cytidylate kinase (CMP),nuclear

Source identifiers: BiGG CYTK3, BiGG CYTK5n, Rhea 79855, VMH CYTK3, VMH CYTK5n
MetaNetX MNXR97056
